Organism: Homo sapiens

Receptors in cell-cell communication lists:
- RARA+CRABP2: listed by CellPhoneDB v5; Signaling by Retinoic Acid; ligand-receptor
- RARA+RXRA+CRABP2: listed by CellPhoneDB v5; Signaling by Retinoic Acid; ligand-receptor
- RARB+CRABP2: listed by CellPhoneDB v5; Signaling by Retinoic Acid; ligand-receptor
- RARB+RXRB+CRABP2: listed by CellPhoneDB v5; Signaling by Retinoic Acid; ligand-receptor
- RARG+CRABP2: listed by CellPhoneDB v5; Signaling by Retinoic Acid; ligand-receptor
- RARG+RXRG+CRABP2: listed by CellPhoneDB v5; Signaling by Retinoic Acid; ligand-receptor
- RORB (Nuclear receptor ROR-beta): listed by CellPhoneDB v5; Signaling by Retinoic Acid; ligand-receptor
- RXRA+CRABP2: listed by CellPhoneDB v5; Signaling by Retinoic Acid; ligand-receptor
- RXRB+CRABP2: listed by CellPhoneDB v5; Signaling by Retinoic Acid; ligand-receptor
- RXRG+CRABP2: listed by CellPhoneDB v5; Signaling by Retinoic Acid; ligand-receptor

Ligand: atRetinoicAcid (made or released through ALDH1A3)